5-oxo-L-proline metabolism

Organism: Arabidopsis thaliana
Source: AraCyc PMN 17

Reactions in order:
1. Proteins-with-N-Terminal-L-Glutamate => a [protein] with an N-terminal 5-oxo-L-proline + H2O (RXN-19146; spontaneous)
2. Proteins-with-N-Terminal-L-Glutamine => a [protein] with an N-terminal 5-oxo-L-proline + ammonium (EC 2.3.2.5; RXN-19145; spontaneous)
   enzyme: glutaminyl-peptide cyclotransferase, encoded by AT4G25720
3. a [protein] with an N-terminal 5-oxo-L-proline + H2O => 5-oxo-L-proline + a peptide (EC 3.4.19.3; PYROGLUTAMYL-PEPTIDASE-I-RXN)
   no enzyme is linked to this step in the database
   follows step 1
4. γ-L-glutamyl 5-phosphate => 5-oxo-L-proline + phosphate + H+ (RXN-19022; spontaneous)
5. glutathione => L-cysteinylglycine + 5-oxo-L-proline (EC 4.3.2.7; RXN-19024)
   enzyme: glutathione-specific gamma-glutamylcyclotransferase, encoded by AT1G44790, AT4G31290
6. 5-oxo-L-proline + 2 H2O + ATP => H+ + L-glutamate + phosphate + ADP (EC 3.5.2.9; 5-OXOPROLINASE-ATP-HYDROLYSING-RXN)
   enzyme: 5-oxoprolinase, encoded by AT5G37830; evidence: PMID 18768907. Note: In Arabidopsis thaliana, only one gene, OXP1, appears to encode an active 5-oxoprolinase (5OPase) enzyme. Plants with mutations in this gene have reduced 5-oxoprolinase activity and accumulate the 5-oxoproline (5OP) substrate [PMID 18768907]. They also have reduced levels of glutamate. Quantitative assays suggest that the OXP1 enzyme is responsible for up to 30% of the steady-state glutamate level in normal plants [PMID 18768907]. However, despite their altered metabolite profiles, the oxp1 mutants do not have obvious morphological defects [PMID 18768907]. OXP1 transcripts can be detected in all organs examined, including rosette leaves, cauline leaves, stems, flowers, siliques, and roots [PMID 18768907]. The highest levels are found in flowers and the lowest levels are found in stems [PMID 18768907]. The OXP1 enzyme is predicted to be located in the cytoplasm based on the PSORT and TargetP programs [PMID 18768907]. In addition, a 5OPase from tobacco is found in the cytoplasm as are animal homologs.
   follows step 4, 3

Genes (4): QC, AT1G44790, AT4G31290, OXP1

Identifier: PWY-7942
Pathway class: Protein Modification
